# PCYOX1L, prenylcysteine oxidase 1 like (Homo sapiens)

Lipid-related gene in the LIPID MAPS Proteome Database (LMP006681). Gene ID 78991. UniProt Q8NBM8.

Synonyms: -
Map Location: 5q32
EC Number: 1.8.3.-
Cofactor: Name=FAD; Xref=ChEBI
Function: Probable oxidoreductase.
Similarity: Belongs to the prenylcysteine oxidase family.
Subcellular Location: Secreted.
GO function: prenylcysteine oxidase activity (IEA)
GO process: prenylcysteine catabolic process (IEA)
GO component: extracellular region (IEA); membrane (IDA)
Domains: Prenylcysteine lyase; Prenylcysteine oxidase